APOBEC3Z3 (gene APOBEC3Z3, UniProt B7T155, BMDBP02379)

Organism: Bos taurus
Type: enzyme
General function: Involved in hydrolase activity, acting on carbon-nitrog

Associated metabolites:
Zinc